IMP biosynthesis via de novo pathway in Pseudomonas syringae pv. syringae (strain B728a)

Class: Purine metabolism

Sub-pathway: 5-amino-1-(5-phospho-D-ribosyl)imidazole-4-carboxamide from 5-amino-1-(5-phospho-D-ribosyl)imidazole-4-carboxylate
Step 1 of 2: Phosphoribosylaminoimidazole-succinocarboxamide synthase, gene purC (Psyr_1551), UniProt Q4ZW72, EC 6.3.2.6
  5-amino-1-(5-phospho-D-ribosyl)imidazole-4-carboxylate + L-aspartate + ATP = (2S)-2-[5-amino-1-(5-phospho-beta-D-ribosyl)imidazole-4-carboxamido]succinate + ADP + phosphate + 2 H(+) [RHEA:22628]
  Evidence for the pathway: by sequence model

Sub-pathway: N(2)-formyl-N(1)-(5-phospho-D-ribosyl)glycinamide from N(1)-(5-phospho-D-ribosyl)glycinamide (formate route)
Step 1 of 1: Formate-dependent phosphoribosylglycinamide formyltransferase, gene purT (Psyr_1277), UniProt Q4ZWZ4, EC 6.3.1.21
  N(1)-(5-phospho-beta-D-ribosyl)glycinamide + formate + ATP => N(2)-formyl-N(1)-(5-phospho-beta-D-ribosyl)glycinamide + ADP + phosphate + H(+) [RHEA:24829]
  Function: Involved in the de novo purine biosynthesis. Catalyzes the transfer of formate to 5-phospho-ribosyl-glycinamide (GAR), producing 5-phospho-ribosyl-N-formylglycinamide (FGAR). Formate is provided by PurU via hydrolysis of 10-formyl-tetrahydrofolate.
  Evidence for the pathway: by sequence model

Sub-pathway: 5-amino-1-(5-phospho-D-ribosyl)imidazole from N(2)-formyl-N(1)-(5-phospho-D-ribosyl)glycinamide
Step 1 of 2: Phosphoribosylformylglycinamidine synthase, gene purL (Psyr_1269), UniProt Q4ZX02, EC 6.3.5.3
  N(2)-formyl-N(1)-(5-phospho-beta-D-ribosyl)glycinamide + L-glutamine + ATP + H2O = 2-formamido-N(1)-(5-O-phospho-beta-D-ribosyl)acetamidine + L-glutamate + ADP + phosphate + H(+) [RHEA:17129]
  Location: Cytoplasm
  Function: Phosphoribosylformylglycinamidine synthase involved in the purines biosynthetic pathway. Catalyzes the ATP-dependent conversion of formylglycinamide ribonucleotide (FGAR) and glutamine to yield formylglycinamidine ribonucleotide (FGAM) and glutamate.
  Evidence for the pathway: by sequence model
Step 2 of 2: Phosphoribosylformylglycinamidine cyclo-ligase, gene purM (Psyr_3689), UniProt Q4ZQ51, EC 6.3.3.1
  2-formamido-N(1)-(5-O-phospho-beta-D-ribosyl)acetamidine + ATP = 5-amino-1-(5-phospho-beta-D-ribosyl)imidazole + ADP + phosphate + H(+) [RHEA:23032]
  Location: Cytoplasm
  Evidence for the pathway: by sequence model
